Rpa1: innate immunity interactions
Curated in InnateDB. Organism: Mus musculus.

- Complex of 5 interactors (physical association). chromatin immunoprecipitation assay, fibroblast, embryonic fibroblast cell line, PMID 22246237